EC 3.1.3.4: phosphatidate phosphatase (BRENDA) (part 8 of 14)
Reaction: a 1,2-diacylglycerol 3-phosphate + H2O = a 1,2-diacyl-sn-glycerol + phosphate

Localisation:
- 20% of transfected 3T3-L1 adipocyte cells contain lipin-1alpha exclusively in the nucleus, in more than 50% of cells lipin-1alpha is present in similar amounts in the cytoplasm and the nucleus. 14-3-3 proteins promote cytoplasmic localization of lipin-1alpha; Mus musculus [Peterfy 2010]
- LLP2 is not localized in Golgi apparatus, mitochondria, nucleus, or nuclear membrane; Homo sapiens [Morris 2006]
- LPP1 and LPP3 are present in caveolae, localised to distinct lipid rafts; Homo sapiens [Pyne 2009]
- Myc-LPP1-FLAG-hLPP2 and FLAG-LPP1-Myc-hLPP3 are co-localized at the plasma membrane and in a perinuclear region of HEK-293 cells; Cavia porcellus [Long 2008]
- Myc-gpLPP1-FLAG-LPP2, FLAG-gpLPP1-Myc-LPP3 and Myc-LPP2-FLAG-LPP3 are co-localized at the plasma membrane and in a perinuclear region of HEK-293 cells; Homo sapiens [Long 2008]
- cytosolic and particulate enzyme form; Vicia faba [Kocsis 1996]
- in confluent endothelial cells, a fraction of p120-catenin associates and colocalizes with LPP3 at the plasma membrane, via the C-terminal cytoplasmic domain, thereby limiting the ability of LPP3 to stimulate beta-catenin/lymphoid enhancer binding factor 1 signaling; Homo sapiens [Humtsoe 2010]
- in embryonic cortical neurons, lipin-1beta shows exclusively cytoplasmic localization. In SH-SY5Y clones, ectopic lipin-1a exhibits both nuclear and cytosolic localization, with a higher concentration in the nucleus, whereas lipin-1alpha is concentrated in the cytoplasm in HEK-93A cells. Sumoylation facilitates the nuclear localization and transcriptional coactivator behavior of lipin-1alpha in embryonic cortical neurons; Mus musculus [Liu 2009]
- isozyme LPPbeta contains no plastidic transit peptide; Arabidopsis thaliana [Nakamura 2007]
- isozyme LPPdelta contains no plastidic transit peptide; Arabidopsis thaliana [Nakamura 2007]
- isozyme PAP1 is located in all subcellular compartments, alterations in isozymes content in different subcellular compartments during aging, comparison of subcellular distribution in adult and aged rat cerebellum, overview; Rattus norvegicus [Pasquare 2004]
- not localized to the Golgi apparatus, mitochondria, nucleus, or nuclear membrane; Homo sapiens [Morris 2006]
- post-Golgi localization; Homo sapiens [Kai 1997]
- the NLS sequences govern nuclear localization of lipin-1alpha and determine its membrane association and physiological function; Rattus norvegicus [Bou Khalil 2009]
- the enzyme also hydrolyses extracellularly located substrates; Drosophila melanogaster, Mus musculus, Homo sapiens, Rattus norvegicus [Pyne 2004]
- the enzymes act intra- and extracellularly; Mus musculus, Homo sapiens, Rattus norvegicus, Drosophila melanogaster [Pyne 2005, Brindley 2004]
- the enzymes act intra- and extracellularly, the subcellular localization influences the physiological role of the isozymes; Canis lupus familiaris [Pyne 2005]
- the majority of the activity is localized in particulate fraction; Homo sapiens [Taylor 1993]
- caveola; Mus musculus, Homo sapiens, Rattus norvegicus, Canis lupus familiaris [Pyne 2005]
- caveola (isozymes LPP1 and LPP3); Mus musculus, Homo sapiens, Rattus norvegicus [Pyne 2004]
- chloroplast (associated with envelope membranes); Spinacia oleracea [Joyard 1979, Block 1983]
- chloroplast (envelope); Spinacia oleracea [Malherbe 1995]
- chloroplast (isozye PAPalpha contains an N-terminal transit peptide); Vigna unguiculata [Franca 2008]
- chloroplast (the homolog of cyanobacterial LPP, isozyme LPPepsilon1, is localized to chloroplasts and contains a plastidic transit peptide); Arabidopsis thaliana [Nakamura 2007]
- chloroplast (the homolog of cyanobacterial LPP, isozyme LPPepsilon2, is localized to chloroplasts and contains a plastidic transit peptide); Arabidopsis thaliana [Nakamura 2007]
- chloroplast (the homolog of cyanobacterial LPP, isozyme LPPgamma, is localized to chloroplasts and contains a plastidic transit peptide); Arabidopsis thaliana [Nakamura 2007]
- cytoplasm; Homo sapiens [Mingorance 2018]
- cytoplasm (isoform lipin-1beta); Mus musculus, Homo sapiens, Rattus norvegicus [Bou Khalil 2010]
- cytoplasm (majority of lipin 2); Mus musculus [Han 2010]
- cytoplasm (translocates onto the cytosolic side of intracellular membranes); Saccharomyces cerevisiae [Siniossoglou 2009]
- cytosol; Rattus norvegicus, Saccharomyces cerevisiae, Homo sapiens, Mus musculus, Yarrowia lipolytica [Berglund 1989, Martin 1987, Ide 1985, Hosaka 1984, Casola 1981, Yeung 1979, Casola 1979, Schoonderwoerd 1990, Day 1993, Humble 1991, Kocsis 1996, Elabbadi 2002, Han 2006, Gowri 2007, Grkovich 2006, Reue 2008, Ren 2010, Carman 2018, Jin 2015, Carman 2009b, Carman 2019a, Carman 2019b, Hardman 2017]
- cytosol (20% of the activity); Homo sapiens [Taylor 1993]
- cytosol (75-kDA enzyme form); Saccharomyces cerevisiae [Carman 1997]
- cytosol (Mg2+-dependent enzyme form is mainly located in cytosol and microsomes); Rattus norvegicus [Jamdar 1994]
- cytosol (cytosolic and particulate enzyme form); Vicia faba [Kocsis 1996]
- cytosol (isozyme PAP1); Saccharomyces cerevisiae [Carman 2006]
- cytosol (isozyme PAP2); Rattus norvegicus [Pasquare 2004]
- cytosol (lipin-1 and lipin-2 are soluble proteins that can also be localized to the nucleus or associate with endoplasmic reticulum membranes); Mus musculus [Gropler 2009]
- cytosol (mainly); Saccharomyces cerevisiae [Carman 2009a]
- cytosol (multiple forms: PT, D150, D250 and E); Rattus norvegicus [Wells 1986]
- cytosol (the largest portion of the activity is localized in the soluble fraction); Rattus norvegicus [Hosaka 1975]
- cytosol (the less phosphorylated enzyme forms are located in the cytosol); Mus musculus [Harris 2007]
- cytosol (the phosphorylated forms of lipins 1 and 2 in HeLa cells and adipocytes are enriched in the cytosolic fraction, whereas the dephosphorylated forms are enriched in the membrane fraction); Homo sapiens [Carman 2009a]
- cytosol (wild-type and lipin-2 are present at similar levels in cytosolic and membrane fractions in the absence of oleate); Mus musculus [Donkor 2009]
- endoplasmic reticulum; Vigna radiata, Drosophila melanogaster, Saccharomyces cerevisiae [Kocsis 1996, Garcia-Murillas 2006, Carman 2018]
- endoplasmic reticulum (LPP1); Homo sapiens [Mechtcheriakova 2007]
- endoplasmic reticulum (isozyme LPP3); Mus musculus, Homo sapiens, Rattus norvegicus [Pyne 2004]
- endoplasmic reticulum (the enzyme binds to the cytosolic side of the membranes, overview); Mus musculus, Homo sapiens, Rattus norvegicus [Reue 2008]
- endoplasmic reticulum (wild-type and mutant); Homo sapiens [Morris 2006]
- endoplasmic reticulum membrane; Saccharomyces cerevisiae, Arabidopsis thaliana [Jin 2015, Park 2017, Carman 2019b, Craddock 2015]
- endoplasmic reticulum membrane (enzyme form Pah1); Saccharomyces cerevisiae [Carman 2019a]
- endoplasmic reticulum membrane (lipin 2); Mus musculus [Han 2010]
- endoplasmic reticulum membrane (lipin-1 and lipin-2 are soluble proteins that can also be localized to the nucleus or associate with endoplasmic reticulum membranes); Mus musculus [Gropler 2009]
- endoplasmic reticulum membrane (the enzyme active site exposed to the cytosolic side of the membrane); Homo sapiens [Theofilopoulos 2008]
- endosome (early stage, wild-type and mutant); Homo sapiens [Morris 2006]
- Golgi apparatus (CHAPS-resistant complexes containing LPP1); Homo sapiens [Kai 2006]
- Golgi membrane (enzyme form Lpp1); Saccharomyces cerevisiae [Carman 2019a]
- integral to plasma membrane; Sus scrofa, Acholeplasma laidlawii [Kanoh 1992, Berg 1997]
- integral to plasma membrane (the cationic and the anionic enzyme form are integral membrane proteins); Rattus norvegicus [Waggoner 1995]
- lamellar body (associated with); Sus scrofa [Spitzer 1978]
- lipid droplet (lipin 2); Mus musculus [Han 2010]
- lipid droplet (lipin-1gamma partially translocates from subcellular membranes to lipid droplets upon fatty acid loading); Homo sapiens [Wang 2011]
- lysosome (only 3% of the total activity); Rattus norvegicus [Hosaka 1975]
- membrane; Saccharomyces cerevisiae, Mus musculus, Drosophila melanogaster, Homo sapiens, Rattus norvegicus, Bos taurus, Streptomyces coelicolor, Yarrowia lipolytica [Carman 1997, Yue 2004, Garcia-Murillas 2006, Burgdorf 2008, Morris 2006, Harris 2007, McDermott 2006, Bou Khalil 2009, Pasquare 2008, Ren 2010, Comba 2013, Carman 2009b, Hardman 2017]
- membrane (LPP1 and LPP3 are distributed in distinct lipid rafts that may provide unique microenvironments defining their non-redundant physiological functions. LPP1 is associated with rafts, which are segregated from those harboring LPP3, in a Triton-100-sensitive but CHAPS-resistant manner); Homo sapiens [Kai 2006]
- membrane (LPPs are integral membrane proteins with six transmembrane domains); Homo sapiens [Pyne 2009]
- membrane (associated); Saccharomyces cerevisiae [Han 2006]
- membrane (associated with); Saccharomyces cerevisiae [Furneisen 2000]
- membrane (association); Saccharomyces cerevisiae [Carman 2009a]
- membrane (bound to microsomal and plasma membranes); Mus musculus, Homo sapiens, Rattus norvegicus [Reue 2008]
- membrane (cell surface membrane, PAP-2b acts at the outer leaflet of cell surface bilayers); Homo sapiens [Ishikawa 2000]
- membrane (integral); Mus musculus, Homo sapiens, Rattus norvegicus, Canis lupus familiaris, Drosophila melanogaster [Long 2006, Pyne 2005, Pyne 2004]
- membrane (integral membrane protein); Drosophila melanogaster [Burnett 2004]
- membrane (isozyme PAP1, PAP2s are integral membrane proteins); Saccharomyces cerevisiae [Carman 2006]
- membrane (lipid phosphate phosphatase enzymes possess a three-domain lipid phosphatase motif that is localized to the hydrophilic surface of the membrane); Saccharomyces cerevisiae [Carman 2007]
- membrane (microsome); Mus musculus, Homo sapiens, Rattus norvegicus [Bou Khalil 2010]
- membrane (recruitment of the yeast lipin (Pah1p) is regulated by PA levels onto the nuclear/endoplasmic reticulum membrane. Recruitment requires the transmembrane protein phosphatase complex Nem1p-Spo7p); Saccharomyces cerevisiae [Karanasios 2010]
- membrane (six-transmembrane topology); Parageobacillus toebii [Zhang 2008a]
- membrane (the more phosphorylated enzyme forms are associated to membranes); Mus musculus [Harris 2007]
- membrane (the phosphorylated forms of lipins 1 and 2 in HeLa cells and adipocytes are enriched in the cytosolic fraction, whereas the dephosphorylated forms are enriched in the membrane fraction); Homo sapiens [Carman 2009a]
- membrane (two membrane-associated forms, 45000 Da and 104000 Da, of the Mg2+-dependent phosphatidate phosphatase); Saccharomyces cerevisiae [Wu 2000]
- membrane (wild-type and lipin-2 are present at similar levels in cytosolic and membrane fractions in the absence of oleate, and it translocates to the membrane fraction with increasing levels of oleate); Mus musculus [Donkor 2009]
- microsome; Rattus norvegicus, Bos taurus, Homo sapiens, Saccharomyces cerevisiae, Mus musculus [Martin 1987, Pasquare de Garcia 1986, Walton 1984, Casola 1981, Yeung 1979, Casola 1979, Ravinuthala 1978, Hosaka 1975, Schoonderwoerd 1990, Day 1993, Morlock 1991, Burgdorf 2008, Harris 2007, Carman 2007, Wang 2011]
- microsome (45-kDA enzyme form and 104-kDA enzyme form); Saccharomyces cerevisiae [Carman 1997]
- microsome (Mg2+-dependent enzyme form is mainly located in cytosol and microsomes. The Mg2+-independent enzyme is mainly located in plasma membrane, mitochondria and microsomes); Rattus norvegicus [Jamdar 1994]
- microsome (PAP1); Rattus norvegicus [Pasquare 2004]
- mitochondrion; Bos taurus, Rattus norvegicus, Saccharomyces cerevisiae, Homo sapiens [Pasquare de Garcia 1986, Ravinuthala 1978, Hosaka 1975, Morlock 1991, Burgdorf 2008, Wang 2011]
- mitochondrion (45-kDA enzyme form); Saccharomyces cerevisiae [Carman 1997]
- mitochondrion (the Mg2+-independent enzyme is mainly located in plasma membrane, mitochondria and microsomes); Rattus norvegicus [Jamdar 1994]
- nuclear membrane; Saccharomyces cerevisiae [Carman 2018, Jin 2015, Carman 2019b]
- nuclear membrane (enzyme form Pah1); Saccharomyces cerevisiae [Carman 2019a]
- nucleus; Rattus norvegicus, Saccharomyces cerevisiae [Bou Khalil 2009, Fakas 2011]
- nucleus (Pah1p); Saccharomyces cerevisiae [Reue 2008]
- nucleus (isoform lipin-1alpha); Mus musculus, Homo sapiens, Rattus norvegicus [Bou Khalil 2010]
- nucleus (lipin 2); Mus musculus [Han 2010]
- nucleus (lipin-1); Mus musculus, Homo sapiens, Rattus norvegicus [Reue 2008]
- nucleus (the transcriptional coactivator function of lipin1beta necessarily requires localization in the nucleus); Mus musculus [Ren 2010]
- photoreceptor outer segment membrane; Drosophila melanogaster [Garcia-Murillas 2006]
- plasma membrane; Rattus norvegicus, Sus scrofa, Homo sapiens, Acholeplasma laidlawii, Mus musculus, Drosophila melanogaster [Dunlop 1985, Jamdar 1984, Waggoner 1995, Kanoh 1992, Taylor 1993, Day 1993, Berg 1997, English 1997, Nanjundan 2000, Brindley 2004, Garcia-Murillas 2006, Pyne 2004, Morris 2006]
- plasma membrane (LPP2 and LPP3); Homo sapiens [Mechtcheriakova 2007]
- plasma membrane (LPR1 is predominantly distributed uniformly along shafts of protrusions, with an occasional enrichment at their tips. LPR1 may be an integral membrane protein link between the actin core and the surrounding lipid layer of a nascent filopodium. LPP3 does not show these types of membrane protrusions); Homo sapiens [Sigal 2007]
- plasma membrane (active site located on the outer surface); Mus musculus [Zhang 2000]
- plasma membrane (associated); Saccharomyces cerevisiae [Morlock 1991]
- plasma membrane (associated with disk membrane, photoreceptor membrane of bovine retina); Bos taurus [Pasquare de Garcia 1986]
- plasma membrane (isozyme LPP-1, containing the apical sorting signal FDKTRL, is mainly located at the apical surface membrane, while isozyme LPP-3 is located at the basolateral membrane being targeted by the dityrosine motif in the second cytoplasmic portion); Homo sapiens [Brindley 2004]
- plasma membrane (the Mg2+-independent enzyme is mainly located in plasma membrane, mitochondria and microsomes); Rattus norvegicus [Jamdar 1994]
- plasma membrane (the enzymes act on the cytoplasmic and the cell surface side of the membrane); Mus musculus, Homo sapiens, Rattus norvegicus [Pyne 2005]
- plasma membrane (the enzymes act on the cytoplasmic and the cell surface side of the membrane, isozyme LPP1 is located at the apical membrane, isozyme LPP3 is located at the basolateral membrane); Canis lupus familiaris [Pyne 2005]
- plasma membrane (the isozyme LPP-1 is partly expressed in the plama membrane with its C-terminal end located on the cell surface); Drosophila melanogaster [Brindley 2004]
- plasma membrane (wild-type and mutant); Homo sapiens [Morris 2006]
- protein storage vacuole; Vigna radiata [Kocsis 1996]
- rhabdomere; Drosophila melanogaster [Garcia-Murillas 2006]
- soluble; Mus musculus, Saccharomyces cerevisiae [Harris 2007, Siniossoglou 2009]
- soluble (PAH1 and PAH2); Arabidopsis thaliana [Nakamura 2009]
- vacuolar membrane (associated, the enzyme contains six putative transmembrane domains, the catalytic site is oriented to the cytosolic face of the vacuole membrane); Saccharomyces cerevisiae [Han 2004]
- vacuole (enzyme form Dpp1); Saccharomyces cerevisiae [Carman 2019a]

References:
[Berglund 1989] Berglund, L.; Björkhem, I.; Angelin, B.; Einarsson, K. Activation of rat liver cytosolic phosphatidic acid phosphatase by nucleoside diphosphates (1989), Biochim. Biophys. Acta, 1002, 382-387.
[Martin 1987] Martin, A.; Hales, P.; Brindley, D.N. A rapid assay for measuring the activity and the Mg2+ and Ca2+ requirements of phosphatidate phosphohydrolase in cytosolic and microsomal fractions of rat liver (1987), Biochem. J., 245, 347-355.
[Wells 1986] Wells, G.N.; Osborne, L.J.; Jamdar, S.C Isolation and characterization of multiple forms of Mg2+-dependent phosphatidate phosphohydrolase from rat adipose cytosol (1986), Biochim. Biophys. Acta, 878, 225-237.
[Pasquare de Garcia 1986] Pasquare de Garcia, S.J.; Giusto, N.M. Phosphatidate phosphatase activity in isolated rod outer segment from bovine retina (1986), Biochim. Biophys. Acta, 875, 195-202.
[Dunlop 1985] Dunlop, M.; Larkins, R.G. Presence of membrane-associated phosphatidate phosphohydrolase activity in cultured islets and its stimulation by glucose (1985), FEBS Lett., 193, 231-235.
[Ide 1985] Ide, H.; Nakazawa, Y. Phosphatidate phosphatase in rat liver: the relationship between the activities with membrane-bound phosphatidate and aqueous dispersion of phosphatidate (1985), J. Biochem., 97, 45-54.
[Walton 1984] Walton, P.A.; Possmeyer, F. The role of Mg2+-dependent phosphatidate phosphohydrolase in pulmonary glycerolipid biosynthesis (1984), Biochim. Biophys. Acta, 796, 364-372.
[Hosaka 1984] Hosaka, K.; Yamashita, S. Partial purification and properties of phosphatidate phosphatase in Saccharomyces cerevisiae (1984), Biochim. Biophys. Acta, 796, 102-109.
[Jamdar 1984] Jamdar, S.C.; Osborne, L.J.; Wells, G.N. Glycerolipid biosynthesis in rat adipose tissue 12. Properties of Mg2+-dependent and -independent phosphatidate phosphohydrolase (1984), Arch. Biochem. Biophys., 233, 370-377.
[Joyard 1979] Joyard, J.; Douce, R. Characterization of phosphatidate phosphohydrolase activity associated with chloroplast envelope membranes (1979), FEBS Lett., 102, 147-150.
[Block 1983] Block, M.A.; Dorne, A.J.; Joyard, J.; Douce, R. The phosphatidic acid phosphatase of the chloroplast envelope is located on the inner envelope membrane (1983), FEBS Lett., 164, 111-115.
[Casola 1981] Casola, P.G.; Possmayer, F. Separation and characterization of the membrane-bound and aqueously dispersed phosphatidate phosphatidic acid phosphohydrolase activities in rat lung (1981), Biochim. Biophys. Acta, 664, 298-315.
[Yeung 1979] Yeung, A.; Casola, P.G.; Wong, C.; Fellows, J.F.; Possmayer, F. Pulmonary phosphatidic acid phosphatase. A comparative study of the aqueously dispersed phosphatidate-dependent and membrane-bound phosphatidate-dependent phosphatidic acid phosphatase activities of rat lung (1979), Biochim. Biophys. Acta, 574, 226-239.
[Casola 1979] Casola, P.G.; Possmayer, F. Pulmonary phosphatidic acid phosphatase. Properties of membrane-bound phosphatidate-dependent phosphatidic acid phosphatase in rat lung (1979), Biochim. Biophys. Acta, 574, 212-225.
[Spitzer 1978] Spitzer, H.L.; Johnston, J.M. Characterization of phosphatidate phosphohydrolase activity associated with isolated lamellar bodies (1978), Biochim. Biophys. Acta, 531, 275-285.
[Ravinuthala 1978] Ravinuthala, H.R.; Miller, J.C.; Weinhold, P.A. Phosphatidate phosphatase: activity and properties in fetal and adult rat lung (1978), Biochim. Biophys. Acta, 530, 347-356.
[Carman 1997] Carman, G.M. Phosphatidate phosphatases and diacylglycerol pyrophosphate phosphatases in Saccharomyces cerevisiae and Escherichia coli (1997), Biochim. Biophys. Acta, 1348, 45-55.
[Hosaka 1975] Hosaka, K.; Yamashita, S.; Numa, S. Partial purification, properties, and subcellular distribution of rat liver phosphatidate phosphatase (1975), J. Biochem., 77, 501-509.
[Jamdar 1994] Jamdar, S.C.; Cao, W.F. Properties of phosphatidate phosphohydrolase in rat adipose tissue (1994), Biochem. J., 301, 793-799.
[Kai 1997] Kai, M.; Wada, I.; Imai, S.; Sakane, F.; Kanoh, H. Cloning and characterization of two human isozymes of Mg2+-independent phosphatidic acid phosphatase (1997), J. Biol. Chem., 272, 24572-24578.
[Waggoner 1995] Waggoner, D.W.; Martin, A.; Dewald, J.; Gomez-Munoz, A.; Brindley, D.N. Purification and characterization of a novel plasma membrane phosphatidate phosphohydrolase from rat liver (1995), J. Biol. Chem., 270, 19422-19429.
[Kanoh 1992] Kanoh, H.; Imai, S.; Yamada, K.; Sakane, F. Purification and properties of phosphatidic acid phosphatase from porcine thymus membranes (1992), J. Biol. Chem., 267, 25309-25314.
[Taylor 1993] Taylor, G.S.; Ladd, A.; James, J.; Greene, B.; English, D. Characterization of phosphatidic acid phosphohydrolase in neutrophil subcellular fractions (1993), Biochim. Biophys. Acta, 1175, 219-224.
[Schoonderwoerd 1990] Schoonderwoerd, K.; Broekhoven-Schokker, S.; Hulsmann, W.C.; Stam, H. Properties of phosphatidate phosphohydrolase and diacylglycerol acyltransferase activities in the isolated rat heart (1990), Biochem. J., 268, 487-492.
[Day 1993] Day, C.P.; Burt, A.D.; Brown, A.S.M.; Bennett, M.K.; Farrell, D.J.; James, O.F.W.; Yeaman, S.J. Plasma membrane form of phosphatidate phosphohydrolase: a possible role in signal transduction during liver fibrogenesis (1993), Clin. Sci., 85, 281-287.
[Berg 1997] Berg, S.; Wieslander, A. Purification of a phosphatase which hydrolyzes phosphatidic acid, a key intermediate in glucolipid synthesis in Acholeplasma laidlawii A membranes (1997), Biochim. Biophys. Acta, 1330, 225-232.
[Morlock 1991] Morlock, K.R.; McLaughlin, J.J.; Lin, Y.P.; Carman, G.M. Phosphatidate phosphatase from Saccharomyces cerevisiae. Isolation of 45- and 104-kDa forms of the enzyme that are differentially regulated by inositol (1991), J. Biol. Chem., 266, 3586-3593.
[Humble 1991] Humble, E.; Berglund, L. Stimulation and inhibition of the activity of rat liver cytosolic phosphatidate phosphohydrolase by various phospholipids (1991), J. Lipid Res., 32, 1869-1873.
[Kocsis 1996] Kocsis, M.G.; Weselake, R.J. Phosphatidate phosphatases of mammals, yeast, and higher plants (1996), Lipids, 31, 785-802.
[English 1997] English, D.; Martin, M.; Harvea, K.A.; Akard, L.P.; Allen, R.; Widlanski, T.S.; Garcia, J.G.; Siddiqui, R.A. Characterization and purification of neutrophil ecto-phosphatidic acid phosphohydrolase (1997), Biochem. J., 324, 941-950.
[Malherbe 1995] Malherbe, A.; Block, M.A.; Douce, R.; Joyard, J. Solubilization and biochemical properties of phosphatidate phosphatase from spinach chloroplast envelope membranes (1995), Plant Physiol. Biochem., 33, 149-161.
[Zhang 2000] Zhang, Q.X.; Pilquil, C.S.; Dewald, J.; Berthiaume, L.G.; Brindley, D.N. Identification of structurally important domains of lipid phosphate phosphatase-1: implications for its sites of action (2000), Biochem. J., 345, 181-184.
[Furneisen 2000] Furneisen, J.M.; Carman, G.M. Enzymological properties of the LPP1-encoded lipid phosphatase from Saccharomyces cerevisiae (2000), Biochim. Biophys. Acta, 1484, 71-82.
[Nanjundan 2000] Nanjundan, M.; Possmayer, F. Characterization of the pulmonary N-ethylmaleimide-insensitive phosphatidate phosphohydrolase (2000), Exp. Lung Res., 26, 361-381.
[Ishikawa 2000] Ishikawa, T.; Kai, M.; Wada, I.; Kanoh, H. Cell surface activities of the human type 2b phosphatidic acid phosphatase (2000), J. Biochem., 127, 645-651.
[Elabbadi 2002] Elabbadi, N.; Day, C.P.; Virden, R.; Yeaman, S.J. Regulation of phosphatidic acid phosphohydrolase 1 by fatty acids (2002), Lipids, 37, 69-73.
[Wu 2000] Wu, W.I.; Carman, G.M. Kinetic analysis of sphingoid base inhibition of yeast phosphatidate phosphatase (2000), Methods Enzymol., 312, 373-380.
[Long 2006] Long, J.S.; Yokoyama, K.; Tigyi, G.; Pyne, N.J.; Pyne, S. Lipid phosphate phosphatase-1 regulates lysophosphatidic acid- and platelet-derived-growth-factor-induced cell migration (2006), Biochem. J., 394, 495-500.
[Pyne 2005] Pyne, S.; Long, J.S.; Ktistakis, N.T.; Pyne, N.J. Lipid phosphate phosphatases and lipid phosphate signalling (2005), Biochem. Soc. Trans., 33, 1370-1374.
[Burnett 2004] Burnett, C.; Makridou, P.; Hewlett, L.; Howard, K. Lipid phosphate phosphatases dimerise, but this interaction is not required for in vivo activity (2004), BMC Biochem., 5, 2.
[Yue 2004] Yue, J.; Yokoyama, K.; Balazs, L.; Baker, D.L.; Smalley, D.; Pilquil, C.; Brindley, D.N.; Tigyi, G. Mice with transgenic overexpression of lipid phosphate phosphatase-1 display multiple organotypic deficits without alteration in circulating lysophosphatidate level (2004), Cell. Signal., 16, 385-399.
[Han 2006] Han, G.S.; Wu, W.I.; Carman, G.M. The Saccharomyces cerevisiae lipin homologue is a Mg2+-dependent phosphatidate phosphatase enzyme (2006), J. Biol. Chem., 281, 9210-9218.
[Brindley 2004] Brindley, D.N. Lipid phosphate phosphatases and related proteins: signaling functions in development, cell division, and cancer (2004), J. Cell. Biochem., 92, 900-912.
[Pasquare 2004] Pasquare, S.J.; Salvador, G.A.; Giusto, N.M. Phospholipase D and phosphatidate phosphohydrolase activities in rat cerebellum during aging (2004), Lipids, 39, 553-560.
[Garcia-Murillas 2006] Garcia-Murillas, I.; Pettitt, T.; Macdonald, E.; Okkenhaug, H.; Georgiev, P.; Trivedi, D.; Hassan, B.; Wakelam, M.; Raghu, P. Iazaro encodes a lipid phosphate phosphohydrolase that regulates phosphatidylinositol turnover during Drosophila phototransduction (2006), Neuron, 49, 533-546.
[Pyne 2004] Pyne, S.; Kong, K.C.; Darroch, P.I. Lysophosphatidic acid and sphingosine 1-phosphate biology: the role of lipid phosphate phosphatases (2004), Semin. Cell Dev. Biol., 15, 491-501.
[Burgdorf 2008] Burgdorf, C.; Prey, A.; Richardt, G.; Kurz, T. A HPLC-fluorescence detection method for determination of phosphatidic acid phosphohydrolase activity: application in human myocardium (2008), Anal. Biochem., 374, 291-297.
[Gowri 2007] Gowri, P.M.; Sengupta, S.; Bertera, S.; Katzenellenbogen, B.S. Lipin1 regulation by estrogen in uterus and liver: implications for diabetes and fertility (2007), Endocrinology, 148, 3685-3693.
[Mechtcheriakova 2007] Mechtcheriakova, D.; Wlachos, A.; Sobanov, J.; Bornancin, F.; Zlabinger, G.; Baumruker, T.; Billich, A. FTY720-phosphate is dephosphorylated by lipid phosphate phosphatase 3 (2007), FEBS Lett., 581, 3063-3068.
[Kai 2006] Kai, M.; Sakane, F.; Jia, Y.; Imai, S.; Yasuda, S.; Kanoh, H. Lipid phosphate phosphatases 1 and 3 are localized in distinct lipid rafts (2006), J. Biochem., 140, 677-686.
[Han 2004] Han, G.S.; Johnston, C.N.; Carman, G.M. Vacuole membrane topography of the DPP1-encoded diacylglycerol pyrophosphate phosphatase catalytic site from Saccharomyces cerevisiae (2004), J. Biol. Chem., 279, 5338-5345.
[Grkovich 2006] Grkovich, A.; Johnson, C.A.; Buczynski, M.W.; Dennis, E.A. Lipopolysaccharide-induced cyclooxygenase-2 expression in human U937 macrophages is phosphatidic acid phosphohydrolase-1-dependent (2006), J. Biol. Chem., 281, 32978-32987.
[Morris 2006] Morris, K.E.; Schang, L.M.; Brindley, D.N. Lipid phosphate phosphatase-2 activity regulates S-phase entry of the cell cycle in Rat2 fibroblasts (2006), J. Biol. Chem., 281, 9297-9306.
[Harris 2007] Harris, T.E.; Huffman, T.A.; Chi, A.; Shabanowitz, J.; Hunt, D.F.; Kumar, A.; Lawrence, J.C. Insulin controls subcellular localization and multisite phosphorylation of the phosphatidic acid phosphatase, lipin 1 (2007), J. Biol. Chem., 282, 277-286.
[Nakamura 2007] Nakamura, Y.; Tsuchiya, M.; Ohta, H. Plastidic phosphatidic acid phosphatases identified in a distinct subfamily of lipid phosphate phosphatases with prokaryotic origin (2007), J. Biol. Chem., 282, 29013-29021.
[Sigal 2007] Sigal, Y.J.; Quintero, O.A.; Cheney, R.E.; Morris, A.J. Cdc42 and ARP2/3-independent regulation of filopodia by an integral membrane lipid-phosphatase-related protein (2007), J. Cell Sci., 120, 340-352.
[McDermott 2006] McDermott, M.I.; Sigal, Y.J.; Crump, J.S.; Morris, A.J. Enzymatic analysis of lipid phosphate phosphatases (2006), Methods, 39, 169-179.
[Carman 2007] Carman, G.M.; Wu, W.I. Lipid phosphate phosphatases from Saccharomyces cerevisiae (2007), Methods Enzymol., 434, 305-315.
[Carman 2006] Carman, G.M.; Han, G.S. Roles of phosphatidate phosphatase enzymes in lipid metabolism (2006), Trends Biochem. Sci., 31, 694-699.
[Long 2008] Long, J.S.; Pyne, N.J.; Pyne, S. Lipid phosphate phosphatases form homo- and hetero-oligomers: catalytic competency, subcellular distribution and function (2008), Biochem. J., 411, 371-377.
[Theofilopoulos 2008] Theofilopoulos, S.; Lykidis, A.; Leondaritis, G.; Mangoura, D. Novel function of the human presqualene diphosphate phosphatase as a type II phosphatidate phosphatase in phosphatidylcholine and triacylglyceride biosynthesis pathways (2008), Biochim. Biophys. Acta, 1781, 731-742.
[Zhang 2008a] Zhang, Y.; Yang, Z.; Huang, X.; Peng, J.; Fei, X.; Gu, S.; Xie, Y.; Ji, C.; Mao, Y. Cloning, expression, and characterization of a thermostable PAP2L2, a new member of the type-2 phosphatidic acid phosphatase family from Geobacillus toebii T-85 (2008), Biosci. Biotechnol. Biochem., 72, 3134-3141.
[Carman 2009a] Carman, G.M.; Han, G. Phosphatidic acid phosphatase, a key enzyme in the regulation of lipid synthesis (2009), J. Biol. Chem., 284, 2593-2597.
[Gropler 2009] Gropler, M.C.; Harris, T.E.; Hall, A.M.; Wolins, N.E.; Gross, R.W.; Han, X.; Chen, Z.; Finck, B.N. Lipin 2 is a liver-enriched phosphatidate phosphohydrolase enzyme that is dynamically regulated by fasting and obesity in mice (2009), J. Biol. Chem., 284, 6763-6772.
[Reue 2008] Reue, K.; Brindley, D.N. Thematic Review Series: Glycerolipids. Multiple roles for lipins/phosphatidate phosphatase enzymes in lipid metabolism (2008), J. Lipid Res., 49, 2493-2503.
[Bou Khalil 2009] Bou Khalil, M.; Sundaram, M.; Zhang, H.Y.; Links, P.H.; Raven, J.F.; Manmontri, B.; Sariahmetoglu, M.; Tran, K.; Reue, K.; Brindley, D.N.; Yao, Z. The level and compartmentalization of phosphatidate phosphatase-1 (lipin-1) control the assembly and secretion of hepatic VLDL (2009), J. Lipid Res., 50, 47-58.
[Pasquare 2008] Pasquare, S.J.; Salvador, G.A.; Giusto, N.M. Involvement of lysophosphatidic acid, sphingosine 1-phosphate and ceramide 1-phosphate in the metabolization of phosphatidic acid by lipid phosphate phosphatases in bovine rod outer segments (2008), Neurochem. Res., 33, 1205-1215.
[Franca 2008] Franca, M.G.; Matos, A.R.; Darcy-Lameta, A.; Passaquet, C.; Lichtle, C.; Zuily-Fodil, Y.; Pham-Thi, A.T. Cloning and characterization of drought-stimulated phosphatidic acid phosphatase genes from Vigna unguiculata (2008), Plant Physiol. Biochem., 46, 1093-1100.
[Pyne 2009] Pyne, S.; Lee, S.C.; Long, J.; Pyne, N.J. Role of sphingosine kinases and lipid phosphate phosphatases in regulating spatial sphingosine 1-phosphate signalling in health and disease (2009), Cell. Signal., 21, 14-21.
[Donkor 2009] Donkor, J.; Zhang, P.; Wong, S.; OLoughlin, L.; Dewald, J.; Kok, B.P.; Brindley, D.N.; Reue, K. A conserved serine residue is required for the phosphatidate phosphatase activity but not the transcriptional coactivator functions of lipin-1 and lipin-2 (2009), J. Biol. Chem., 284, 29968-29978.
[Han 2010] Han, G.S.; Carman, G.M. Characterization of the human LPIN1-encoded phosphatidate phosphatase isoforms (2010), J. Biol. Chem., 285, 14628-14638.
[Peterfy 2010] Peterfy, M.; Harris, T.E.; Fujita, N.; Reue, K. Insulin-stimulated interaction with 14-3-3 promotes cytoplasmic localization of lipin-1 in adipocytes (2010), J. Biol. Chem., 285, 3857-3864.
[Humtsoe 2010] Humtsoe, J.O.; Liu, M.; Malik, A.B.; Wary, K.K. Lipid phosphate phosphatase 3 stabilization of beta-catenin induces endothelial cell migration and formation of branching point structures (2010), Mol. Cell. Biol., 30, 1593-1606.
[Liu 2009] Liu, G.H.; Gerace, L. Sumoylation regulates nuclear localization of lipin-1alpha in neuronal cells (2009), PLoS ONE, 4, e7031.
[Nakamura 2009] Nakamura, Y.; Koizumi, R.; Shui, G.; Shimojima, M.; Wenk, M.R.; Ito, T.; Ohta, H. Arabidopsis lipins mediate eukaryotic pathway of lipid metabolism and cope critically with phosphate starvation (2009), Proc. Natl. Acad. Sci. USA, 106, 20978-20983.
[Siniossoglou 2009] Siniossoglou, S. Lipins, lipids and nuclear envelope structure (2009), Traffic, 10, 1181-1187.
[Bou Khalil 2010] Bou Khalil, M.; Blais, A.; Figeys, D.; Yao, Z. Lipin - The bridge between hepatic glycerolipid biosynthesis and lipoprotein metabolism (2010), Biochim. Biophys. Acta, 1801, 1249-1259.
[Wang 2011] Wang, H.; Zhang, J.; Qiu, W.; Han, G.S.; Carman, G.M.; Adeli, K. Lipin-1gamma isoform is a novel lipid droplet-associated protein highly expressed in the brain (2011), FEBS Lett., 585, 1979-1984.
[Fakas 2011] Fakas, S.; Qiu, Y.; Dixon, J.L.; Han, G.S.; Ruggles, K.V.; Garbarino, J.; Sturley, S.L.; Carman, G.M. Phosphatidate phosphatase activity plays key role in protection against fatty acid-induced toxicity in yeast (2011), J. Biol. Chem., 286, 29074-29085.
[Ren 2010] Ren, H.; Federico, L.; Huang, H.; Sunkara, M.; Drennan, T.; Frohman, M.; Smyth, S.; Morris, A. A phosphatidic acid binding/nuclear localization motif determines lipin1 function in lipid metabolism and adipogenesis (2010), Mol. Biol. Cell, 21, 3171-3181.
[Karanasios 2010] Karanasios, E.; Han, G.S.; Xu, Z.; Carman, G.M.; Siniossoglou, S. A phosphorylation-regulated amphipathic helix controls the membrane translocation and function of the yeast phosphatidate phosphatase (2010), Proc. Natl. Acad. Sci. USA, 107, 17539-17544.
[Comba 2013] Comba, S.; Menendez-Bravo, S.; Arabolaza, A.; Gramajo, H. Identification and physiological characterization of phosphatidic acid phosphatase enzymes involved in triacylglycerol biosynthesis in Streptomyces coelicolor (2013), Microb. Cell Fact., 12, 0009.
[Carman 2018] Carman, G.M.; Han, G.S. Phosphatidate phosphatase regulates membrane phospholipid synthesis via phosphatidylserine synthase (2018), Adv. Biol. Regul., 67, 49-58 .
[Jin 2015] Jin, H.H.; Jiang, J.G. Phosphatidic acid phosphatase and diacylglycerol acyltransferase potential targets for metabolic engineering of microorganism oil (2015), J. Agric. Food Chem., 63, 3067-3077 .
[Carman 2009b] Carman, G.M.; Han, G.S. Phosphatidic acid phosphatase, a key enzyme in the regulation of lipid synthesis (2009), J. Biol. Chem., 284, 2593-2597 .
[Park 2017] Park, Y.; Han, G.S.; Carman, G.M. A conserved tryptophan within the WRDPLVDID domain of yeast Pah1 phosphatidate phosphatase is required for its in vivo function in lipid metabolism (2017), J. Biol. Chem., 292, 19580-19589 .
[Carman 2019a] Carman, G.M. Discoveries of the phosphatidate phosphatase genes in yeast published in the Journal of Biological Chemistry (2019), J. Biol. Chem., 294, 1681-1689 .
[Carman 2019b] Carman, G.M.; Han, G.S. Fat-regulating phosphatidic acid phosphatase a review of its roles and regulation in lipid homeostasis (2019), J. Lipid Res., 60, 2-6 .
[Craddock 2015] Craddock, C.P.; Adams, N.; Bryant, F.M.; Kurup, S.; Eastmond, P.J. Phosphatidic acid phosphohydrolase regulates phosphatidylcholine biosynthesis in Arabidopsis by phosphatidic acid-mediated activation of CTP phosphocholine cytidylyltransferase activity (2015), Plant Cell, 27, 1251-1264 .
[Mingorance 2018] Mingorance, L.; Castro, V.; Avila-Perez, G.; Calvo, G.; Rodriguez, M.J.; Carrascosa, J.L.; Perez-Del-Pulgar, S.; Forns, X.; Gastaminza, P. Host phosphatidic acid phosphatase lipin1 is rate limiting for functional hepatitis C virus replicase complex formation (2018), PLoS Pathog., 14, e1007284 .
[Hardman 2017] Hardman, D.; McFalls, D.; Fakas, S. Characterization of phosphatidic acid phosphatase activity in the oleaginous yeast Yarrowia lipolytica and its role in lipid biosynthesis (2017), Yeast, 34, 83-91 .